Organism: Homo sapiens

Regulation collected from pathway and interaction resources:
1. AR (Androgen receptor) regulates transcription of [this gene product] [HTRIdb; PMID 20610535]

Intercellular roles and location: intracellular

Target: CAPSL
Identifier: Q8WWF8
Protein name: Calcyphosin-like protein